Possible Homo sapiens genes, matched automatically to the figure's text: IL2, CD28, CTLA4, CD4

Caption: The role of Cbl-B in T-cell activation. (A) Schematic overview of the ubiquitination pathway. (B) Co-inhibitory molecules, such as CTLA4, induce Cbl-B expression, whereas the co-stimulatory molecule CD28 limits the expression of this E3 ubiquitin ligase. Cbl-B negatively regulates the three steps of T-cell activation, including T-cell receptor expression and signaling (), immune checkpoint protein-induced signaling (), and the production of IL2 and IL2R-induced signaling pathways (). IL2R, IL2 receptor; Ag, antigen; MHC, major histocompatibility complex.
Paper: E3 Ubiquitin Ligases as Immunotherapeutic Target in Atherosclerotic Cardiovascular Disease. Kikkie Poels, et al. Front Cardiovasc Med. 2020;7:106. PMC7292335, F1
Pathway figure: Cbl-B in T-cell activation
